Regulon: LexA regulon
Species: Brachybacterium faecium DSM 4810
Database: RegPrecise 3
Biological process: SOS response
Effector: DNA damage
Regulator family: LexA
Regulator locus tag: Bfae_10620
Regulog: LexA - Micrococcineae
Regulator type: Transcription factor
Regulation mode: repressor
Size: 9 genes in 5 operons
Method: comparative genomics reconstruction; positions are relative to the first gene's start codon

Regulated operons:
- recA-recX. Site: TCGAACGTCTGTTCGG at -186 (score 5.2). Genes: recA (Bfae_10530): Recombinase A; recX (Bfae_10540): Regulatory protein RecX.
- imuA-imuB-dnaE2. Sites: TCGCATGCATGTTCGA at -123 (score 4.9); TCGAACCCCTGTTCGA at -60 (score 5.4). Genes: imuA (Bfae_15760): Predicted RecA/RadA recombinase; imuB (Bfae_15750): DNA polymerase-like protein PA0670; dnaE2 (Bfae_15740): DNA polymerase III alpha subunit (EC 2.7.7.7).
- splB. Site: TCGAACACGCGTTCGA at -24 (score 5.7). Genes: splB (Bfae_28900): DNA repair photolyase.
- lexA. Sites: CCGAACTCCTGTTCGA at -167 (score 4.9); TCGAACACCTGTTTGG at -98 (score 5.1). Genes: lexA (Bfae_10620): SOS-response repressor and protease LexA (EC 3.4.21.88).
- uvrA-uvrC. Site: CCGAACAGCTGTTCGA at -44 (score 5.4). Genes: uvrA (Bfae_15150): Excinuclease ABC, subunit A; uvrC (Bfae_15160): Excinuclease ABC, subunit C.
